Mycolactone
KEGG compound C12151

[Properties]
- Formula: C44H70O9
- Exact mass: 742.5020
- Mol weight: 743.02
- Sequence: [1] 0 Mak  1 Mak  2 Mtd  3 Mte  4 Mtk  5 Mad  6 Mte  7 Mtk  8 Mae 9 Man [2] 0 Mak  1 Mak  2 Mad  3 Mtd  4 Mad  5 Mtd  6 Mtd  7 Man
- Type: PK
- Organism: Mycobacterium ulcerans
- Gene: [1] 0-8 mlsA1 [UP:Q6MZA4]; 9 mlsA2 [UP:Q6MZA5] [2] 0-7 mlsB [UP:Q6MZ72]

[Pathways]
- Type I polyketide structures (map01052)

[Classification]
- Lipids > PK  Polyketides > PK04 Macrolides and lactone polyketides

[Comment]
- Mycolactone A (Z isomer at C-4')
- Mycolactone B (E isomer at C-4')
- The structure of mycolactone B is shown here.

[Cross-references]
- PubChem: 14298
- ChEBI: 31871
- NIKKAJI: J2.781.165E
